MRPL11: pathway-derived functional interactions
Reactome functional interaction network. Organism: Homo sapiens.

- MRPL11 is acted on by [catalysis, same complex, shared input] AURKAIP1, CHCHD1, DAP3, ERAL1, KGD4, MRPS10, MRPS11, MRPS12, MRPS14, MRPS15, MRPS16, MRPS17, MRPS18A, MRPS18B, MRPS18C, MRPS2, MRPS21, MRPS22, MRPS23, MRPS24, MRPS25, MRPS26, MRPS27, MRPS28, MRPS30, MRPS31, MRPS33, MRPS34, MRPS35, MRPS5, MRPS6, MRPS7, MRPS9, PTCD3.
- MRPL11 is acted on by [catalysis, shared input] MTIF2, MTIF3.
- MRPL11 is functionally linked, without direction, to [same complex, shared input] GFM1, GFM2, MRPL58, MRRF, MTRF1L, TUFM.
- MRPL11 is functionally linked, without direction, to [same complex] GADD45GIP1, MRPL1, MRPL10, MRPL12, MRPL13, MRPL14, MRPL15, MRPL16, MRPL17, MRPL18, MRPL19, MRPL2, MRPL20, MRPL21, MRPL22, MRPL23, MRPL24, MRPL27, MRPL28, MRPL3, MRPL30, MRPL32, MRPL33, MRPL34, MRPL35, MRPL36, MRPL37, MRPL38, MRPL39, MRPL4, MRPL40, MRPL41, MRPL42, MRPL43, MRPL44, MRPL45, MRPL46, MRPL47, MRPL48, MRPL49, MRPL50, MRPL51, MRPL52, MRPL53, MRPL54, MRPL55, MRPL57, MRPL9, OXA1L, PPARA.
- MRPL11 is functionally linked, without direction, to [same reaction] MAPK1, MAPK3.